CFC1B
Organism: Homo sapiens
Protein name: Cryptic family protein 1B

Ligands in cell-cell communication lists:
- INHBB (Inhibin beta B chain): listed by LIANA consensus, NicheNet v2, connectomeDB2020; secreted ligand; PMID 28126904